A mathematical model (Homo sapiens)

47. DopModAutophagosomeUptake2mer: DopModWTasyn2 [Cytosol] => DopModWTasyn2 [M/autophagy&OtherLysDegrPath]
   modifier: DopModWTasyn2 [Cytosol]
   rate = k_OligAutophagUptake * s6
   GO:0016236
48. DopMod3merForm: DopModWTasyn2 [Cytosol] + DopModWTasyn [Cytosol] => DopModWTasyn3 [Cytosol]
   modifiers: DopModWTasyn2 [Cytosol], DopModWTasyn [Cytosol]
   rate = c1 * k_OligomerForm * s6 * s7
   GO:0035786
49. DopModAutophagosomeUptake3mer: DopModWTasyn3 [Cytosol] => DopModWTasyn3 [M/autophagy&OtherLysDegrPath]
   modifier: DopModWTasyn3 [Cytosol]
   rate = k_OligAutophagUptake * s5
   GO:0016236
50. DopMod4merForm: DopModWTasyn3 [Cytosol] + DopModWTasyn [Cytosol] => DopModWTasyn4 [Cytosol]
   modifiers: DopModWTasyn3 [Cytosol], DopModWTasyn [Cytosol]
   rate = c1 * k_OligomerForm * s5 * s7
   GO:0035786
51. DopMod3merProtBind: DopModWTasyn3 [Cytosol] + Proteasome => ProtDopModWTasyn3
   modifiers: DopModWTasyn3 [Cytosol], Proteasome
   rate = c1 * k_ProteasomeBind * s5 * s35
   GO:0070628, GO:0010498, GO:1901799
52. DopModAutophagosomeUptake4mer: DopModWTasyn4 [Cytosol] => DopModWTasyn4 [M/autophagy&OtherLysDegrPath]
   modifier: DopModWTasyn4 [Cytosol]
   rate = k_OligAutophagUptake * s2
   GO:0016236
53. DopMod5merForm: DopModWTasyn4 [Cytosol] + DopModWTasyn [Cytosol] => DopModWTasyn5 [Cytosol]
   modifiers: DopModWTasyn4 [Cytosol], DopModWTasyn [Cytosol]
   rate = c1 * k_OligomerForm * s2 * s7
   GO:0035786
54. DopMod4merProtBind: DopModWTasyn4 [Cytosol] + Proteasome => ProtDopModWTasyn4
   modifiers: DopModWTasyn4 [Cytosol], Proteasome
   rate = c1 * k_ProteasomeBind * s2 * s35
   GO:0070628, GO:1901799, GO:0010498
55. DopModAutophagosomeUptake5mer: DopModWTasyn5 [Cytosol] => DopModWTasyn5 [M/autophagy&OtherLysDegrPath]
   modifier: DopModWTasyn5 [Cytosol]
   rate = k_OligAutophagUptake * s1
   GO:0016236
56. DopMod6merForm: DopModWTasyn5 [Cytosol] + DopModWTasyn [Cytosol] => DopModWTasyn6 [Cytosol]
   modifiers: DopModWTasyn5 [Cytosol], DopModWTasyn [Cytosol]
   rate = c1 * k_OligomerForm * s1 * s7
   GO:0035786
57. DopMod5merProtBind: DopModWTasyn5 [Cytosol] + Proteasome => ProtDopModWTasyn5
   modifiers: DopModWTasyn5 [Cytosol], Proteasome
   rate = c1 * k_ProteasomeBind * s1 * s35
   GO:1901799, GO:0070628, GO:0010498
58. DopModAutophagosomeUptake6mer: DopModWTasyn6 [Cytosol] => DopModWTasyn6 [M/autophagy&OtherLysDegrPath]
   modifier: DopModWTasyn6 [Cytosol]
   rate = k_OligAutophagUptake * s21
   GO:0016236
59. DopMod7merForm: DopModWTasyn6 [Cytosol] + DopModWTasyn [Cytosol] => DopModWTasyn7 [Cytosol]
   modifiers: DopModWTasyn6 [Cytosol], DopModWTasyn [Cytosol]
   rate = c1 * k_OligomerForm * s21 * s7
   GO:0035786
60. DopMod6merProtBind: DopModWTasyn6 [Cytosol] + Proteasome => ProtDopModWTasyn6
   modifiers: DopModWTasyn6 [Cytosol], Proteasome
   rate = c1 * k_ProteasomeBind * s21 * s35
   GO:1901799, GO:0070628, GO:0010498
61. DopModAutophagosomeUptake7mer: DopModWTasyn7 [Cytosol] => DopModWTasyn7 [M/autophagy&OtherLysDegrPath]
   modifier: DopModWTasyn7 [Cytosol]
   rate = k_OligAutophagUptake * s25
   GO:0016236
62. DopMod8merForm: DopModWTasyn7 [Cytosol] + DopModWTasyn [Cytosol] => DopModWTasyn8 [Cytosol]
   modifiers: DopModWTasyn7 [Cytosol], DopModWTasyn [Cytosol]
   rate = c1 * k_OligomerForm * s25 * s7
   GO:0035786
63. DopMod7merProtBind: DopModWTasyn7 [Cytosol] + Proteasome => ProtDopModWTasyn7
   modifiers: DopModWTasyn7 [Cytosol], Proteasome
   rate = c1 * k_ProteasomeBind * s25 * s35
   GO:0010498, GO:0070628, GO:1901799
64. DopModAutophagosomeUptake8mer: DopModWTasyn8 [Cytosol] => DopModWTasyn8 [M/autophagy&OtherLysDegrPath]
   modifier: DopModWTasyn8 [Cytosol]
   rate = k_OligAutophagUptake * s26
   GO:0016236
65. DopMod9merForm: DopModWTasyn8 [Cytosol] + DopModWTasyn [Cytosol] => DopModWTasyn9
   modifiers: DopModWTasyn8 [Cytosol], DopModWTasyn [Cytosol]
   rate = c1 * k_OligomerForm * s26 * s7
   GO:0035786
66. DopMod8merProtBind: DopModWTasyn8 [Cytosol] + Proteasome => ProtDopModWTasyn8
   modifiers: DopModWTasyn8 [Cytosol], Proteasome
   rate = c1 * k_ProteasomeBind * s26 * s35
   GO:0010498, GO:0070628, GO:1901799
67. DopMod9merProtBind: DopModWTasyn9 + Proteasome => ProtDopModWTasyn9
   modifiers: DopModWTasyn9, Proteasome
   rate = c1 * k_ProteasomeBind * s27 * s35
   GO:0070628, GO:0010498, GO:1901799
68. WTasyn2merCMADegr: WTasyn2 [Lysosome] => WTasyn2merCMADegr
   modifier: WTasyn2 [Lysosome]
   rate = c3 * k1 * s53
   with k1 = 0.1
   GO:0006914
69. WTasyn1merCMADegr: WTasyn [Lysosome] => WTasynCMADegr
   modifier: WTasyn [Lysosome]
   rate = c3 * k1 * s52
   with k1 = 0.1
   GO:0006914
70. LampFree9merWT: WTasyn9merOnLamp => WTasyn9 + Lamp2a
   modifier: WTasyn9merOnLamp
   rate = k_LampFreeWTasyn * s501
   GO:0032984
71. DopWTasyn3merFormOnLamp: DopModWTasyn2merOnLamp + DopModWTasyn [Cytosol] => DopModWTasyn3merOnLamp
   modifiers: DopModWTasyn2merOnLamp, DopModWTasyn [Cytosol]
   rate = k_OligomerForm * s482 * s7
   GO:0035786
72. DopWTasyn4merFormOnLamp: DopModWTasyn3merOnLamp + DopModWTasyn [Cytosol] => DopModWTasyn4merOnLamp
   modifiers: DopModWTasyn3merOnLamp, DopModWTasyn [Cytosol]
   rate = k_OligomerForm * s483 * s7
   GO:0035786
73. DopWTasyn5merFormOnLamp: DopModWTasyn4merOnLamp + DopModWTasyn [Cytosol] => DopModWTasyn5merOnLamp
   modifiers: DopModWTasyn4merOnLamp, DopModWTasyn [Cytosol]
   rate = k_OligomerForm * s484 * s7
   GO:0035786
74. DopWTasyn6merFormOnLamp: DopModWTasyn5merOnLamp + DopModWTasyn [Cytosol] => DopModWTasyn6merOnLamp
   modifiers: DopModWTasyn5merOnLamp, DopModWTasyn [Cytosol]
   rate = k_OligomerForm * s491 * s7
   GO:0035786
75. LampFree3merWT: WTasyn3merOnLamp => WTasyn3 [Cytosol] + Lamp2a
   modifier: WTasyn3merOnLamp
   rate = k_LampFreeWTasyn * s494
   GO:0032984
76. LampFree4merWT: WTasyn4merOnLamp => WTasyn4 [Cytosol] + Lamp2a
   modifier: WTasyn4merOnLamp
   rate = k_LampFreeWTasyn * s495
   GO:0032984
77. LampFree5merWT: WTasyn5merOnLamp => WTasyn5 [Cytosol] + Lamp2a
   modifier: WTasyn5merOnLamp
   rate = k_LampFreeWTasyn * s496
   GO:0032984
78. LampFree6merWT: WTasyn6merOnLamp => WTasyn6 [Cytosol] + Lamp2a
   modifier: WTasyn6merOnLamp
   rate = k_LampFreeWTasyn * s498
   GO:0032984
79. LampFree7merWT: WTasyn7merOnLamp => WTasyn7 [Cytosol] + Lamp2a
   modifier: WTasyn7merOnLamp
   rate = k_LampFreeWTasyn * s499
   GO:0032984
80. LampFree8merWT: WTasyn8merOnLamp => WTasyn8 [Cytosol] + Lamp2a
   modifier: WTasyn8merOnLamp
   rate = k_LampFreeWTasyn * s500
   GO:0032984
81. WTasyn8merBindOnLamp: WTasyn8merOnLamp + WTasyn8 [Cytosol] => Lamp2a
   modifiers: WTasyn8merOnLamp, WTasyn8 [Cytosol]
   rate = k_WTOligBindOnLamp * s500 * s30
   GO:0005102
82. WTasyn3merBindOnLamp: Lamp2a + WTasyn3 [Cytosol] => WTasyn3merOnLamp
   modifiers: Lamp2a, WTasyn3 [Cytosol]
   rate = k_WTOligBindOnLamp * s51 * s20
   GO:0005102
83. WTasyn4merBindOnLamp: Lamp2a + WTasyn4 [Cytosol] => WTasyn4merOnLamp
   modifiers: Lamp2a, WTasyn4 [Cytosol]
   rate = k_WTOligBindOnLamp * s51 * s24
   GO:0005102
84. WTasyn6merBindOnLamp: Lamp2a + WTasyn6 [Cytosol] => WTasyn6merOnLamp
   modifiers: Lamp2a, WTasyn6 [Cytosol]
   rate = k_WTOligBindOnLamp * s51 * s32
   GO:0005102
85. DopModWTasynCMAInhibition: Lamp2a + DopModWTasyn [Cytosol] => DopModWTasynOnLamp
   modifiers: Lamp2a, DopModWTasyn [Cytosol]
   rate = k_DopModWTasynLampBind * s51 * s7
   GO:0005102
86. M/autophagyDopModWTasyn4Degr: DopModWTasyn4 [M/autophagy&OtherLysDegrPath] => DopModWTasyn4merM/Adegr
   modifier: DopModWTasyn4 [M/autophagy&OtherLysDegrPath]
   rate = c2 * k_M_autophagyDegr * s530
   GO:0016236
87. M/autophagyDopModWTasyn3Degr: DopModWTasyn3 [M/autophagy&OtherLysDegrPath] => DopModWTasyn3merM/Adegr
   modifier: DopModWTasyn3 [M/autophagy&OtherLysDegrPath]
   rate = c2 * k_M_autophagyDegr * s531
   GO:0016236
88. M/autophagyDopModWTasyn2Degr: DopModWTasyn2 [M/autophagy&OtherLysDegrPath] => DopModWTasyn2merM/Adegr
   modifier: DopModWTasyn2 [M/autophagy&OtherLysDegrPath]
   rate = c2 * k_M_autophagyDegr * s527
   GO:0016236
89. M/autophagyDopModWTasyn5Degr: DopModWTasyn5 [M/autophagy&OtherLysDegrPath] => DopModWTasyn6merM/Adegr
   modifier: DopModWTasyn5 [M/autophagy&OtherLysDegrPath]
   rate = c2 * k_M_autophagyDegr * s529
   GO:0016236
90. M/autophagyDopModWTasyn6Degr: DopModWTasyn6 [M/autophagy&OtherLysDegrPath] => DopModWTasyn7merM/Adegr
   modifier: DopModWTasyn6 [M/autophagy&OtherLysDegrPath]
   rate = c2 * k_M_autophagyDegr * s528
   GO:0016236
91. M/autophagyDopModWTasyn7Degr: DopModWTasyn7 [M/autophagy&OtherLysDegrPath] => DopModWTasyn7merM/Adegr
   modifier: DopModWTasyn7 [M/autophagy&OtherLysDegrPath]
   rate = c2 * k_M_autophagyDegr * s526
   GO:0016236
92. M/autophagyDopModWTasyn8Degr: DopModWTasyn8 [M/autophagy&OtherLysDegrPath] => DopModWTasyn8merM/Adegr
   modifier: DopModWTasyn8 [M/autophagy&OtherLysDegrPath]
   rate = c2 * k_M_autophagyDegr * s525
   GO:0016236
93. WTasyn2merFormOnLamp: WTasyn [Cytosol] + WTasyndegr => WTasyn2degr
   modifiers: WTasyn [Cytosol], WTasyndegr
   rate = k_2merForm * s17 * s78
   GO:0016236
94. WTasyn3merFormOnLamp: WTasyn [Cytosol] + WTasyn2degr => WTasyn3merOnLamp
   modifiers: WTasyn [Cytosol], WTasyn2degr
   rate = k_OligomerForm * s17 * s85
   GO:0016236
95. WTasyn4merFormOnLamp: WTasyn [Cytosol] + WTasyn3merOnLamp => WTasyn4merOnLamp
   modifiers: WTasyn [Cytosol], WTasyn3merOnLamp
   rate = k_OligomerForm * s17 * s494
   GO:0016236
96. WTasyn5merFormOnLamp: WTasyn [Cytosol] + WTasyn4merOnLamp => WTasyn5merOnLamp
   modifiers: WTasyn [Cytosol], WTasyn4merOnLamp
   rate = k_OligomerForm * s17 * s495
   GO:0016236
97. WTasyn6merFormOnLamp: WTasyn5merOnLamp + WTasyn [Cytosol] => WTasyn6merOnLamp
   modifiers: WTasyn5merOnLamp, WTasyn [Cytosol]
   rate = k_OligomerForm * s496 * s17
   GO:0016236
98. WTasyn7merFormOnLamp: WTasyn6merOnLamp + WTasyn [Cytosol] => WTasyn7merOnLamp
   modifiers: WTasyn6merOnLamp, WTasyn [Cytosol]
   rate = k_OligomerForm * s498 * s17
   GO:0016236
99. WTasyn8merFormOnLamp: WTasyn [Cytosol] + WTasyn7merOnLamp => WTasyn8merOnLamp
   modifiers: WTasyn [Cytosol], WTasyn7merOnLamp
   rate = k_OligomerForm * s17 * s499
   GO:0016236
100. WTasyn9merFormOnLamp: WTasyn [Cytosol] + WTasyn8merOnLamp => WTasyn9merOnLamp
   modifiers: WTasyn [Cytosol], WTasyn8merOnLamp
   rate = k_OligomerForm * s17 * s500
   GO:0016236
101. ProtFree3merWT: ProtWTasyn3 => Proteasome
   modifier: ProtWTasyn3
   rate = c1 * k_ProtOligDegr * s381
   GO:0010498
102. ProtFree4merWT: ProtWTasyn4 => Proteasome
   modifier: ProtWTasyn4
   rate = c1 * k_ProtOligDegr * s383
   GO:0010498
103. ProtFree5merWT: ProtWTasyn5 => Proteasome
   modifier: ProtWTasyn5
   rate = c1 * k_ProtOligDegr * s385
   GO:0010498
104. ProtFree6merWT: ProtWTasyn6 => Proteasome
   modifier: ProtWTasyn6
   rate = c1 * k_ProtOligDegr * s387
   GO:0010498
105. ProtFree7merWT: ProtWTasyn7 => Proteasome
   modifier: ProtWTasyn7
   rate = c1 * k_ProtOligDegr * s389
   GO:0010498
106. ProtFree8merWT: ProtWTasyn8 => Proteasome
   modifier: ProtWTasyn8
   rate = c1 * k_ProtOligDegr * s391
   GO:0010498
107. ProtFree9merWT: ProtWTasyn9 => Proteasome
   modifier: ProtWTasyn9
   rate = c1 * k_ProtOligDegr * s393
   GO:0010498
108. ProtFree3merDopWT: ProtDopModWTasyn3 => Proteasome
   modifier: ProtDopModWTasyn3
   rate = c1 * k_ProtOligDegr * s473
   GO:0010498
109. ProtFree4merDopWT: ProtDopModWTasyn4 => Proteasome
   modifier: ProtDopModWTasyn4
   rate = c1 * k_ProtOligDegr * s474
   GO:0010498
110. ProtFree5merDopWT: ProtDopModWTasyn5 => Proteasome
   modifier: ProtDopModWTasyn5
   rate = c1 * k_ProtOligDegr * s475
   GO:0010498
111. ProtFree6merDopWT: ProtDopModWTasyn6 => Proteasome
   modifier: ProtDopModWTasyn6
   rate = c1 * k_ProtOligDegr * s476
   GO:0010498
112. ProtFree7merDopWT: ProtDopModWTasyn7 => Proteasome
   modifier: ProtDopModWTasyn7
   rate = c1 * k_ProtOligDegr * s477
   GO:0010498
113. ProtFree8merDopWT: ProtDopModWTasyn8 => Proteasome
   modifier: ProtDopModWTasyn8
   rate = c1 * k_ProtOligDegr * s478
   GO:0010498
114. ProtFree9merDopWT: ProtDopModWTasyn9 => Proteasome
   modifier: ProtDopModWTasyn9
   rate = c1 * k_ProtOligDegr * s479
   GO:0010498
115. WTasynHigherPSCprotInh: HigherWTasynSPC + Proteasome => ProtWTasynHigherSPC
   modifiers: HigherWTasynSPC, Proteasome
   rate = c1 * k_ProteasomeBind * s33 * s35
   GO:1901799, GO:0070628
116. DopMod9merDis: DopModWTasyn9 => DopModWTasyn8 [Cytosol] + DopModWTasyn [Cytosol]
   modifier: DopModWTasyn9
   rate = c1 * k_DisRate * s27
   GO:0043241
117. DopMod8merDis: DopModWTasyn8 [Cytosol] => DopModWTasyn7 [Cytosol] + DopModWTasyn [Cytosol]
   modifier: DopModWTasyn8 [Cytosol]
   rate = c1 * k_DisRate * s26
   GO:0043241
118. DopMod7merDis: DopModWTasyn7 [Cytosol] => DopModWTasyn6 [Cytosol] + DopModWTasyn [Cytosol]
   modifier: DopModWTasyn7 [Cytosol]
   rate = c1 * k_DisRate * s25
   GO:0043241
119. DopMod6merDis: DopModWTasyn6 [Cytosol] => DopModWTasyn5 [Cytosol] + DopModWTasyn [Cytosol]
   modifier: DopModWTasyn6 [Cytosol]
   rate = c1 * k_DisRate * s21
   GO:0043241
120. DopMod4merDis: DopModWTasyn4 [Cytosol] => DopModWTasyn3 [Cytosol] + DopModWTasyn [Cytosol]
   modifier: DopModWTasyn4 [Cytosol]
   rate = c1 * k_DisRate * s2
   GO:0043241
121. DopMod5merDis: DopModWTasyn5 [Cytosol] => DopModWTasyn4 [Cytosol] + DopModWTasyn [Cytosol]
   modifier: DopModWTasyn5 [Cytosol]
   rate = c1 * k_DisRate * s1
   GO:0043241
122. DopMod3merDis: DopModWTasyn3 [Cytosol] => DopModWTasyn2 [Cytosol] + DopModWTasyn [Cytosol]
   modifier: DopModWTasyn3 [Cytosol]
   rate = c1 * k_DisRate * s5
   GO:0043241
123. DopMod2merDis: DopModWTasyn2 [Cytosol] => 2 DopModWTasyn [Cytosol]
   modifier: DopModWTasyn2 [Cytosol]
   rate = c1 * k_DisRate * s6
   GO:0043241
124. 9merDis: WTasyn9 => WTasyn [Cytosol] + WTasyn8 [Cytosol]
   modifier: WTasyn9
   rate = c1 * k_DisRate * s29
   GO:0043241
125. 8merDis: WTasyn8 [Cytosol] => WTasyn7 [Cytosol] + WTasyn [Cytosol]
   modifier: WTasyn8 [Cytosol]
   rate = c1 * k_DisRate * s30
   GO:0043241
126. 7merDis: WTasyn7 [Cytosol] => WTasyn6 [Cytosol] + WTasyn [Cytosol]
   modifier: WTasyn7 [Cytosol]
   rate = c1 * k_DisRate * s31
   GO:0043241
127. 6merDis: WTasyn6 [Cytosol] => WTasyn [Cytosol] + WTasyn5 [Cytosol]
   modifier: WTasyn6 [Cytosol]
   rate = c1 * k_DisRate * s32
   GO:0043241
128. 5merDis: WTasyn5 [Cytosol] => WTasyn4 [Cytosol] + WTasyn [Cytosol]
   modifier: WTasyn5 [Cytosol]
   rate = c1 * k_DisRate * s23
   GO:0043241
129. 4merDis: WTasyn4 [Cytosol] => WTasyn3 [Cytosol] + WTasyn [Cytosol]
   modifier: WTasyn4 [Cytosol]
   rate = c1 * k_DisRate * s24
   GO:0043241
130. 3merDis: WTasyn3 [Cytosol] => WTasyn2 [Cytosol] + WTasyn [Cytosol]
   modifier: WTasyn3 [Cytosol]
   rate = c1 * k_DisRate * s20
   GO:0043241
131. 2merDis: WTasyn2 [Cytosol] => 2 WTasyn [Cytosol]
   modifier: WTasyn2 [Cytosol]
   rate = c1 * k_DisRate * s18
   GO:0043241
132. AggregGrowth: HigherWTasynSPC + WTasyn [Cytosol] => HigherWTasynSPC
   modifiers: HigherWTasynSPC, WTasyn [Cytosol]
   rate = c1 * k1 * s33 * s17
   with k1 = 4.90556e-07
   GO:0070841
133. AutophagosomeUptakeWTasyn: WTasyn [Cytosol] => WTasyn [M/autophagy&OtherLysDegrPath]
   modifier: WTasyn [Cytosol]
   rate = k_OligAutophagUptake * s17
   GO:0016236
134. M/autophagyWTasyn1Degr: WTasyn [M/autophagy&OtherLysDegrPath] => WTasyn2merM/Adegr
   modifier: WTasyn [M/autophagy&OtherLysDegrPath]
   rate = c2 * k_M_autophagyDegr * s533
   GO:0016236
135. DopModAutophagosomeUptake: DopModWTasyn [Cytosol] => DopModWTasyn [M/autophagy&OtherLysDegrPath]
   modifier: DopModWTasyn [Cytosol]
   rate = k_OligAutophagUptake * s7
   GO:0016236
136. M/autophagyDopModWTasyn1Degr: DopModWTasyn [M/autophagy&OtherLysDegrPath] => DopModWTasyn2merM/Adegr
   modifier: DopModWTasyn [M/autophagy&OtherLysDegrPath]
   rate = c2 * k_M_autophagyDegr * s535
   GO:0016236

Rules and equations
- Total_Cytosolic_WTASYN_Dimer = s6 * c1 + s18 * c1
- Total_Cytosolic_WTASYN_Monomer = s17 * c1 + s7 * c1
- Total_Cytosolic_WTASYN_Oligomers = s5 * c1 + s2 * c1 + s1 * c1 + s21 * c1 + s25 * c1 + s26 * c1 + s27 * c1 + s20 * c1 + s24 * c1 + s23 * c1 + s32 * c1 + s31 * c1 + s30 * c1 + s29 * c1

Parameters
k_DisRate = 4.99953e-07; k_2merForm = 1.46294e-09; k_DopModWTasynLampBind = 7.6716e-09; k_LampFreeWTasyn = 0.000304457; k_OligAutophagUptake = 2.39034e-08; k_OligomerForm = 3.3505e-08; k_ProteasomeBind = 3.42469e-09; k_ProtOligDegr = 0.000370096; k_WTasyn1_2merBindOnLamp = 6.86546e-07; k_WTOligBindOnLamp = 4e-06; k_M_autophagyDegr = 0.1

This is Ouzounoglou2014 - Modeling of alpha-synuclein effects on neuronal homeostasis (BioModels BIOMD0000000559).

Organism: Homo sapiens
Publication: PMID 24885905
Annotated as: GO:0006914, GO:0030163, GO:0042053, GO:0070841

Ouzounoglou2014 - Modeling of alpha-synuclein effects on neuronal homeostasis
This model is described in the article:
In silico modeling of the effects of alpha-synuclein oligomerization on dopaminergic neuronal homeostasis.
Ouzounoglou E, Kalamatianos D, Emmanouilidou E, Xilouri M, Stefanis L, Vekrellis K, Manolakos ES.
BMC Syst Biol 2014; 8: 54
Abstract:
BACKGROUND: Alpha-synuclein (ASYN) is central in Parkinson's disease (PD) pathogenesis. Converging pieces of evidence suggest that the levels of ASYN expression play a critical role in both familial and sporadic Parkinson's disease. ASYN fibrils are the main component of inclusions called Lewy Bodies (LBs) which are found mainly in the surviving neurons of the substantia nigra. Despite the accumulated knowledge regarding the involvement of ASYN in molecular mechanisms underlying the development of PD, there is much information missing which prevents understanding the causes of the disease and how to stop its progression. RESULTS: Using a Systems Biology approach, we develop a biomolecular reactions model that describes the intracellular ASYN dynamics in relation to overexpression, post-translational modification, oligomerization and degradation of the protein. Especially for the proteolysis of ASYN, the model takes into account the biological knowledge regarding the contribution of Chaperone Mediated Autophagy (CMA), macro-autophagic and proteasome pathways in the protein's degradation. Importantly, inhibitory phenomena, caused by ASYN, concerning CMA (more specifically the lysosomal-associated membrane protein 2a, abbreviated as Lamp2a receptor, which is the rate limiting step of CMA) and the proteasome are carefully modeled. The model is validated by simulation studies of known experimental overexpression data from SH-SY5Y cells and the unknown model parameters are estimated either computationally or by experimental fitting. The calibrated model is then tested under three hypothetical intervention scenarios and in all cases predicts increased cell viability that agrees with experimental evidence. The biomodel has been annotated and is made available in SBML format. CONCLUSIONS: The mathematical model presented here successfully simulates the dynamic phenomena of ASYN overexpression and oligomerization and predicts the biological system's behavior in a number of scenarios not used for model calibration. It allows, for the first time, to qualitatively estimate the protein levels that are capable of deregulating proteolytic homeostasis. In addition, it can help form new hypotheses for intervention that could be tested experimentally.
Note: The model contains reactions of species located in different compartments. If the model is applied using volume sizes unequal to one, an extension of the model might be reasonable to guarantee mass conservation. (part 2 of 2)